Equation: L-alpha-phenylglycine + acetyl-CoA = N-acetyl-L-alpha-phenylglycine + CoA + H(+)
Participants:
- L-alpha-phenylglycine [L-α-phenylglycine zwitterion]: CHEBI:136765; formula C8H9NO2, charge 0; SMILES [NH3+][C@H](C(=O)[O-])c1ccccc1
- acetyl-CoA [acetyl-CoA(4−)]: CHEBI:57288; formula C23H34N7O17P3S, charge -4; SMILES CC(=O)SCCNC(=O)CCNC(=O)[C@H](O)C(C)(C)COP(=O)([O-])OP(=O)([O-])OC[C@H]1O[C@@H](n2cnc3c(N)ncnc32)[C@H](O)[C@@H]1OP(=O)([O-])[O-]
- N-acetyl-L-alpha-phenylglycine [N-acetyl-L-α-phenylglycinate]: CHEBI:136766; formula C10H10NO3, charge -1; SMILES CC(=O)N[C@H](C(=O)[O-])c1ccccc1
- CoA [coenzyme A(4−)]: CHEBI:57287; formula C21H32N7O16P3S, charge -4; SMILES CC(C)(COP(=O)([O-])OP(=O)([O-])OC[C@H]1O[C@@H](n2cnc3c(N)ncnc32)[C@H](O)[C@@H]1OP(=O)([O-])[O-])[C@@H](O)C(=O)NCCC(=O)NCCS
- H(+) [hydron]: CHEBI:15378; formula H, charge 1; SMILES [H+]
Reaction SMILES (left to right): [NH3+][C@H](C(=O)[O-])C1=CC=CC=C1.CC(=O)SCCNC(=O)CCNC(=O)[C@H](O)C(C)(C)COP(=O)([O-])OP(=O)([O-])OC[C@H]1O[C@@H](N2C=NC3=C2N=CN=C3N)[C@H](O)[C@@H]1OP(=O)([O-])[O-]>>CC(=O)N[C@H](C(=O)[O-])C1=CC=CC=C1.CC(C)(COP(=O)([O-])OP(=O)([O-])OC[C@H]1O[C@@H](N2C=NC3=C2N=CN=C3N)[C@H](O)[C@@H]1OP(=O)([O-])[O-])[C@@H](O)C(=O)NCCC(=O)NCCS.[H+]
Status: approved, chemically balanced.
Specific form of: an L-alpha-amino acid + acetyl-CoA = an N-acetyl-L-alpha-amino acid + CoA + H(+) (RHEA:83863)

Enzymes curated in Swiss-Prot (2 proteins, 2 organisms):
- Chryseobacterium sp. (strain 5-3B): natA (W0SLW8; experimental; PMID:23479412, PMID:24375143, PMID:28721586)
- Escherichia coli (strain K12): mnaT (P76112; experimental; PMID:27941785)

Literature: PMID:24375143, PMID:23479412, PMID:27941785, PMID:28721586

Enzyme classification: EC 2.3.1.331, phenylglycine N-acetyltransferase
Gene Ontology function: GO:0140085 L-amino-acid N-acetyltransferase activity
Cross-references: MetaCyc RXN-25108; KEGG R13515
Rhea entry RHEA:52680.
